MNXR169983: reaction in the MetaNetX namespace

Reaction: [(1->2)-beta-D-glucosyl](n) + UDP-alpha-D-glucose = [(1->2)-beta-D-glucosyl](n+1) + UDP
Not balanced or not checked.
Compounds:
- [(1->2)-beta-D-glucosyl](n) (MNXM1088801; rheaP:11881)
- UDP-alpha-D-glucose (MNXM1364019; chebi:58885), C15H22N2O17P2, charge -2, SMILES O=C1C=CN([C@@H]2O[C@H](COP(=O)([O-])OP(=O)([O-])O[C@H]3O[C@H](CO)[C@@H](O)[C@H](O)[C@H]3O)[C@@H](O)[C@H]2O)C(=O)N1
- [(1->2)-beta-D-glucosyl](n+1) (MNXM1088863; rheaP:13458)
- UDP (MNXM1102128; chebi:58223), C9H11N2O12P2, charge -3, SMILES O=C1C=CN([C@@H]2O[C@H](COP(=O)([O-])OP(=O)([O-])[O-])[C@@H](O)[C@H]2O)C(=O)N1

The same reaction in each source database:
- Rhea 53084: [(1->2)-beta-D-glucosyl](n) + UDP-alpha-D-glucose = [(1->2)-beta-D-glucosyl](n+1) + UDP + H(+)
